Text mining of the figure suggests these Homo sapiens genes: ESR1, ESR2, SCARB1, HSD17B3, STAR, CYP11A1

Caption: Illustration of BPA on LC development. Bisphenol A (BPA) or its analogs can bind both estrogen receptors (ESR1 and ESR2) and estrogen-related receptors (ERR1–3), which blocks LC gene expression, binds to androgen receptor (NR3C4) as an antagonist to block the activation of LC genes. BPA can also bind membrane G-coupled receptor (GPER) or ESR1, which activates ERK1/2 pathway to inhibit the differentiation of Leydig cells. The combined consequence of BPA action leads to lower testosterone synthesis.
Paper: Bisphenols and Leydig Cell Development and Function. Xiaoheng Li, et al. Front Endocrinol (Lausanne). 2020;11:447. PMC7411000, F1
Pathway figure: Illustration of BPA on LC development
